EC 1.14.15.16: vitamin D3 24-hydroxylase

Reaction catalysed:
- calcitriol + 2 reduced [adrenodoxin] + O2 + 2 H(+) = calcitetrol + 2 oxidized [adrenodoxin] + H2O
- calcidiol + 2 reduced [adrenodoxin] + O2 + 2 H(+) = secalciferol + 2 oxidized [adrenodoxin] + H2O
Other names: CYP24A1
Comments:
- The enzyme can perform up to 6 rounds of hydroxylation of the substrate calcitriol leading to calcitroic acid.
- The human enzyme also shows 23-hydroxylating activity leading to 1,25 dihydroxyvitamin D3-26,23-lactone as end product while the mouse and rat enzymes do not.
- The initial source of the electrons is NADPH, which transfers the electrons to the adrenodoxin via EC 1.18.1.6.
- Formerly EC 1.14.13.126 and EC 1.14.13.n4.
Class: Oxidoreductases (EC 1.-.-.-) > Acting on paired donors, with incorporation or reduction of molecular oxygen. The oxygen incorporated need not be derived from O2 (EC 1.14.-.-) > With reduced iron-sulfur protein as one donor, and incorporation of one atom of oxygen (EC 1.14.15.-)
Rhea reactions: calcitriol + 2 reduced [adrenodoxin] + O2 + 2 H(+) = calcitetrol + 2 oxidized [adrenodoxin] + H2O (RHEA:24964); calcidiol + 2 reduced [adrenodoxin] + O2 + 2 H(+) = secalciferol + 2 oxidized [adrenodoxin] + H2O (RHEA:24968); calcitetrol + 2 reduced [adrenodoxin] + O2 + 2 H(+) = (1S)-1,25-dihydroxy-24-oxocalciol + 2 oxidized [adrenodoxin] + 2 H2O (RHEA:24972); (1S)-1,25-dihydroxy-24-oxocalciol + 2 reduced [adrenodoxin] + O2 + 2 H(+) = (1S)-1,23,25-trihydroxy-24-oxocalciol + 2 oxidized [adrenodoxin] + H2O (RHEA:24976); (1S)-1,23-dihydroxy-24,25,26,27-tetranorcalciol + 2 reduced [adrenodoxin] + O2 + 2 H(+) = (1S)-1-hydroxy-23-oxo-24,25,26,27-tetranorcalciol + 2 oxidized [adrenodoxin] + 2 H2O (RHEA:24984); (1S)-1-hydroxy-23-oxo-24,25,26,27-tetranorcalciol + 2 reduced [adrenodoxin] + O2 + H(+) = calcitroate + 2 oxidized [adrenodoxin] + H2O (RHEA:24988)
Cofactors recorded on its proteins: heme (3)

Swiss-Prot proteins (3 in 3 organisms):
- Homo sapiens (Human): CYP24A1 (Q07973)
- Mus musculus (Mouse): Cyp24a1 (Q64441)
- Rattus norvegicus (Rat): Cyp24a1 (Q09128)
